Organism: Escherichia coli K-12 MG1655
Source: RegulonDB 14.5
Regulator type: small RNA
Targets: 1 genes (0 activated, 1 repressed, 0 both)
Sequences: binding site in capitals, flanks in lower case

Regulated transcription units and genes:
- tisB: tisB, membrane-depolarizing toxin TisB
    repressor, site aaccccgcgtGAGCACACTGTGTTATGTCAAcaagcacaac at -114.0 from the first gene; strong evidence (site mutation; inferred from direct assay; inferred from mutant phenotype). PMID 15620655, 17499044

Regulon: IstR-1 regulon
Encoded by: istR
Also called: IstR-1; antitoxin IstR-1
